dephosphocoenzyme A
Mus musculus, Comparative Toxicogenomics Database, MeSH C015787

Effects on cell and tissue processes:
- [bisphenol F affects coenzyme A metabolic process] which results in decreased abundance of dephosphocoenzyme A, in Liver (PMID 38685157)
- [triptolide affects regulation of metabolic process] which results in decreased abundance of dephosphocoenzyme A, in Liver (PMID 32835833)
